# ATP-dependent Clp protease ATP-binding subunit ClpX (ClpX, clpX, UniProt P0A6H1)

Organism: Escherichia coli K-12
Cofactors: Zinc (II) ion
Copies in the complex: 6

## Function
ATP-dependent specificity component of the Clp protease. Uses cycles of ATP binding and hydrolysis to unfold proteins and translocate them to the ClpP protease. It directs the protease to specific substrates both with and without the help of adapter proteins such as SspB. Participates in the final steps of RseA-sigma-E degradation, liberating sigma-E to induce the extracytoplasmic-stress response. It may bind to the lambda O substrate protein and present it to the ClpP protease in a form that can be recognized and readily hydrolyzed by ClpP. Can perform chaperone functions in the absence of ClpP.

## Reactions it takes part in
ATP-dependent protease ATPase subunit => ATP-dependent Clp protease ATP-binding subunit ClpX